n-Propyl gallate
KEGG compound C11155
Also called: Propyl gallate

## Properties
  Formula: C10H12O5
  Exact mass: 212.0685
  Mol weight: 212.20

## Comment
  Same as: D02382

## Cross-references
  CAS: 121-79-9
  PubChem: 13337
  ChEBI: 10607
  NIKKAJI: J2.925D
